MNXR169681: reaction in the MetaNetX namespace

Reaction: N-hexadecanoylethanolamine + H(+) + 1,2-dihexadecanoyl-sn-glycero-3-phosphate = 1,2-dihexadecanoyl-sn-glycero-3-phospho-(N-hexadecanoyl)-ethanolamine + H2O
Mass and charge balanced.

The same reaction in each source database:
- Rhea 51408: 1,2-dihexadecanoyl-sn-glycero-3-phospho-(N-hexadecanoyl)-ethanolamine + H2O = N-hexadecanoylethanolamine + 1,2-dihexadecanoyl-sn-glycero-3-phosphate + H(+)
